Kinetic measurements of one enzymatic reaction
Arabidopsis thaliana: NADPH---hemoprotein reductase (EC 1.6.2.4), ATR1 (Q9SB48). Source: Differential redox and electron-transfer properties of purified yeast, plant and human NADPH-cytochrome P-450 reductases highly modulate cytochrome P-450 activities (PMID 9990323).
  - forward direction; cofactor FAD, Riboflavin-5-phosphate; recombinant; 25 °C; kcat 200 ± 10 s^-1, kcat/Km(Hexacyanoferrate(III)) 3.5e+06 ± 3e+05 M^-1 s^-1, concentration(NADPH) 0.00014 M
Arabidopsis thaliana: NADPH---hemoprotein reductase (EC 1.6.2.4), ATR2 (Q9SUM3). Source: Differential redox and electron-transfer properties of purified yeast, plant and human NADPH-cytochrome P-450 reductases highly modulate cytochrome P-450 activities (PMID 9990323).
  - forward direction; cofactor FAD, Riboflavin-5-phosphate; recombinant; 25 °C; kcat 320 ± 50 s^-1, kcat/Km(Hexacyanoferrate(III)) 9e+05 ± 1e+05 M^-1 s^-1, concentration(NADPH) 0.00014 M
Archaeoglobus fulgidus: NAD(P)H dehydrogenase (quinone) (EC 1.6.5.2), AF_0343 (O29904). Source: WrbA from Escherichia coli and Archaeoglobus fulgidus is an NAD(P)H:quinone oxidoreductase (PMID 16672604).
  - forward direction; cofactor Riboflavin-5-phosphate; rate law Michaelis-Menten; recombinant; pH 7.2, 37 °C; kcat 170 ± 2.4 s^-1, kcat/Km(NADPH) 5.5e+06 ± 3.3e+05 M^-1 s^-1, concentration(Hexacyanoferrate(III)) 0.0002 M, Km(NADPH) 3.1e-05 ± 1.8e-06 M
Bacillus subtilis: unspecific monooxygenase (EC 1.14.14.1), cypB (O08336). Source: Expression, purification, and characterization of Bacillus subtilis cytochromes P450 CYP102A2 and CYP102A3: flavocytochrome homologues of P450 BM3 from Bacillus megaterium (PMID 15122913).
  - forward direction; rate law Michaelis-Menten; recombinant; pH 7.4, 30 °C; concentration(unknown compound) 1e-09 to 5e-09 M, concentration(Hexacyanoferrate(III)) 0 to 0.002 M, Km(Hexacyanoferrate(III)) 0.000285 ± 2.7e-05 M, kcat 617.5 ± 16.67 s^-1, concentration(NADPH) 0.0002 M
Bacillus subtilis: unspecific monooxygenase (EC 1.14.14.1), cypD (O08394). Source: Expression, purification, and characterization of Bacillus subtilis cytochromes P450 CYP102A2 and CYP102A3: flavocytochrome homologues of P450 BM3 from Bacillus megaterium (PMID 15122913).
  - forward direction; rate law Michaelis-Menten; recombinant; pH 7.4, 30 °C; concentration(NADPH) 0.0002 M, concentration(unknown compound) 1e-09 to 5e-09 M, concentration(Hexacyanoferrate(III)) 0 to 0.002 M, Km(Hexacyanoferrate(III)) 0.0001534 ± 2.41e-05 M, kcat 635.8 ± 30.83 s^-1
Beta vulgaris: ferric-chelate reductase (NADH) (EC 1.16.1.7). Source: The pH Requirement for in Vivo Activity of the Iron-Deficiency-Induced Turbo Ferric Chelate Reductase (A Comparison of the Iron-Deficiency-Induced Iron Reductase Activities of Intact Plants and Isolated Plasma Membrane Fractions in Sugar Beet) (PMID 12226175).
  - forward direction; rate law Michaelis-Menten; pH 7; concentration(Hexacyanoferrate(III)) 0.0005 M, concentration(NADPH) 0.0005 M, Vmax 4.415e-05 ± 2.3e-06 mol s^-1 g^-1, concentration(unknown compound) 0.003 to 0.005 mg/ml, Km(Hexacyanoferrate(III)) 0.000221 ± 3.7e-05 M
  - forward direction; rate law Michaelis-Menten; pH 7; concentration(Hexacyanoferrate(III)) 0.0005 M, concentration(unknown compound) 0.003 to 0.005 mg/ml, Km(NADPH) 0.000111 ± 7e-06 M, Vmax 7.167e-07 ± 1.167e-07 mol s^-1 g^-1, concentration(NADPH) 0.0005 M
  - forward direction; rate law Michaelis-Menten; pH 7; concentration(Hexacyanoferrate(III)) 0.0005 M, concentration(NADPH) 0.0005 M, Vmax 0.0001562 ± 3.167e-06 mol s^-1 g^-1, concentration(unknown compound) 0.003 to 0.005 mg/ml, Km(Hexacyanoferrate(III)) 0.000233 ± 5e-05 M
  - forward direction; rate law Michaelis-Menten; pH 7; concentration(Hexacyanoferrate(III)) 0.0005 M, Km(NADPH) 0.000115 ± 3e-06 M, concentration(NADPH) 0.0005 M, Vmax 6.667e-07 ± 8.333e-08 mol s^-1 g^-1, concentration(unknown compound) 0.003 to 0.005 mg/ml
  - forward direction; rate law Michaelis-Menten; pH 7; Vmax 5.833e-08 mol s^-1 g^-1, concentration(NADPH) 0.0005 M, concentration(unknown compound) 0.003 to 0.005 mg/ml, Km(Hexacyanoferrate(III)) 1e-06 M, concentration(Hexacyanoferrate(III)) 0.0005 M
  - forward direction; rate law Michaelis-Menten; pH 7; concentration(unknown compound) 0.003 to 0.005 mg/ml, Km(NADPH) 1e-06 M, concentration(Hexacyanoferrate(III)) 0.0005 M, Vmax 1.667e-08 mol s^-1 g^-1, concentration(NADPH) 0.0005 M
Escherichia coli: NAD(P)H dehydrogenase (quinone) (EC 1.6.5.2), wrbA (P0A8G6). Source: WrbA from Escherichia coli and Archaeoglobus fulgidus is an NAD(P)H:quinone oxidoreductase (PMID 16672604).
  - forward direction; cofactor Riboflavin-5-phosphate; rate law Michaelis-Menten; recombinant; pH 7.2, 37 °C; concentration(Hexacyanoferrate(III)) 0.0002 M, kcat 6 ± 0.15 s^-1, kcat/Km(NADPH) 3.5e+04 ± 2600 M^-1 s^-1, Km(NADPH) 0.00017 ± 1.2e-05 M
Homo sapiens: NADPH---hemoprotein reductase (EC 1.6.2.4), POR (P16435). Source: Differential redox and electron-transfer properties of purified yeast, plant and human NADPH-cytochrome P-450 reductases highly modulate cytochrome P-450 activities (PMID 9990323).
  - forward direction; cofactor Riboflavin-5-phosphate, FAD; recombinant; 25 °C; concentration(NADPH) 0.00014 M, kcat/Km(Hexacyanoferrate(III)) 1.2e+07 ± 1e+06 M^-1 s^-1, kcat 110 ± 10 s^-1
Mycobacterium tuberculosis: ferredoxin---NADP+ reductase (EC 1.18.1.2), fprA (P9WIQ3). Source: Kinetic, spectroscopic and thermodynamic characterization of the Mycobacterium tuberculosis adrenodoxin reductase homologue FprA (PMID 12614197).
  - forward direction; rate law Michaelis-Menten; 30 °C; concentration(Hexacyanoferrate(III)) 0 to 0.002 M, kcat 33.7 ± 1.7 s^-1, concentration(unknown compound) 5e-08 to 1e-06 M, kcat/Km(Hexacyanoferrate(III)) 2.1e+05 ± 6e+04 M^-1 s^-1, concentration(NADPH) 0.0002 M, Km(Hexacyanoferrate(III)) 0.0001603 ± 2.68e-05 M
  - forward direction; rate law Michaelis-Menten; 30 °C; concentration(unknown compound) 5e-08 to 1e-06 M, Km(NADPH) 4.1e-06 ± 3e-07 M, kcat 33.7 ± 1.7 s^-1, concentration(NADPH) 0 to 0.0002 M, concentration(Hexacyanoferrate(III)) 0.001 M
  - forward direction; inhibited by Diphenyliodonium chloride
Plasmodium falciparum: ferredoxin---NADP+ reductase (EC 1.18.1.2).
  - forward direction; rate law Ping Pong Bi Bi; recombinant; pH 8.2, 25 °C; concentration(Hexacyanoferrate(III)) 0.001 M, kcat 214 s^-1, Km(NADPH) 0.000172 M
  - forward direction; rate law Ping Pong Bi Bi; recombinant; pH 8.2, 25 °C; kcat 250 ± 7.7 s^-1, Km(NADPH) 3.6e-05 ± 5.7e-06 M, kcat/Km(NADPH) 7e+06 ± 1e+06 M^-1 s^-1, Ki(Hexacyanoferrate(III)) 0.00023 ± 4e-05 M
  - forward direction; rate law Competitive substrate inhibition; recombinant; pH 8.2, 25 °C; Ki(Hexacyanoferrate(III)) 0.00023 ± 4e-05 M
Plasmodium falciparum: ferredoxin---NADP+ reductase (EC 1.18.1.2), FNR (C6KT68). Source: Plasmodium falciparum ferredoxin-NADP+ reductase His286 plays a dual role in NADP(H) binding and catalysis (PMID 19736991).
  - forward direction; recombinant; pH 8.2, 25 °C; kcat 250 ± 8 s^-1, Km(NADPH) 3.6e-05 ± 6e-06 M, kcat/Km(NADPH) 7e+06 ± 1e+06 M^-1 s^-1
  - forward direction
Rattus norvegicus: nitric-oxide synthase (EC 1.14.13.39).
  - forward direction; recombinant; pH 7.4, 25 °C; kcat 161.6 ± 7.2 s^-1, concentration(NADPH) 0 to 0.0005 M, kcat/Km(NADPH) 5.7e+06 M^-1 s^-1, concentration(Hexacyanoferrate(III)) 0.002 M, Km(NADPH) 2.82e-05 ± 4.5e-06 M
Rattus norvegicus: nitric-oxide synthase (EC 1.14.13.39), Nos1 (P29476). Source: Thermodynamic and kinetic analysis of the isolated FAD domain of rat neuronal nitric oxide synthase altered in the region of the FAD shielding residue Phe1395 (PMID 15182370).
  - forward direction; tissue neuron; kcat/Km(NADPH) 7.4e+06 M^-1 s^-1, kcat 113.5 ± 10.1 s^-1, concentration(NADPH) 0 to 0.0005 M, concentration(Ferricyanide) 0.002 M, Km(NADPH) 1.54e-05 ± 4.5e-06 M
Rattus norvegicus: cytochrome-b5 reductase (EC 1.6.2.2), Cyb5r4 (Q68EJ0). Source: Heterologous expression of an endogenous rat cytochrome b(5)/cytochrome b(5) reductase fusion protein: identification of histidines 62 and 85 as the heme axial ligands (PMID 11913972).
  - forward direction; tissue liver; rate law Michaelis-Menten; recombinant; pH 7, 25 °C; concentration(Hexacyanoferrate(III)) 0.0002 M, concentration(NADPH) 0 to 0.0001 M, Km(NADPH) 1.2e-06 ± 9e-07 M, Vmax 23.33 mol s^-1 mol^-1, kcat 21.7 ± 6.7 s^-1
  - forward direction; tissue liver; rate law Michaelis-Menten; recombinant; pH 7, 25 °C; kcat 21.7 ± 6.7 s^-1, concentration(NADPH) 0.0001 M, concentration(Hexacyanoferrate(III)) 0 to 0.0002 M, Km(Hexacyanoferrate(III)) 2.82e-05 ± 3.5e-06 M
  - forward direction; tissue liver; Km(NADPH) 1.4e-06 ± 7e-07 M, Vmax 25 mol s^-1 mol^-1, concentration(Hexacyanoferrate(III)) 0.0002 M, kcat 23.3 ± 5 s^-1, concentration(NADPH) 0 to 0.0001 M
  - forward direction; tissue liver; kcat 20.3 ± 7 s^-1, concentration(Hexacyanoferrate(III)) 0.0002 M, Km(NADPH) 1.5e-06 ± 1e-06 M, concentration(NADPH) 0 to 0.0001 M
  - forward direction; tissue liver; Km(NADPH) 1.7e-06 ± 1.3e-06 M, Vmax 23.33 mol s^-1 mol^-1, concentration(NADPH) 0 to 0.0001 M, kcat 25 ± 8.3 s^-1, concentration(Hexacyanoferrate(III)) 0.0002 M
  - forward direction; tissue liver; concentration(Hexacyanoferrate(III)) 0.0002 M, Km(NADPH) 1.5e-06 ± 1.2e-06 M, concentration(NADPH) 0 to 0.0001 M, kcat 20 ± 8.1 s^-1
  - forward direction; tissue liver; concentration(Hexacyanoferrate(III)) 0 to 0.0002 M, Km(Hexacyanoferrate(III)) 2.34e-05 ± 5.6e-06 M, kcat 23.3 ± 5 s^-1, concentration(NADPH) 0.0001 M
  - forward direction; tissue liver; concentration(NADPH) 0.0001 M, kcat 20.3 ± 7 s^-1, Km(Hexacyanoferrate(III)) 2.73e-05 ± 2.7e-06 M, concentration(Hexacyanoferrate(III)) 0 to 0.0002 M
  - forward direction; tissue liver; concentration(NADPH) 0.0001 M, Km(Hexacyanoferrate(III)) 2.33e-05 ± 8.3e-06 M, kcat 25 ± 8.3 s^-1, concentration(Hexacyanoferrate(III)) 0 to 0.0002 M
  - forward direction; tissue liver; concentration(Hexacyanoferrate(III)) 0 to 0.0002 M, concentration(NADPH) 0.0001 M, Km(Hexacyanoferrate(III)) 2.64e-05 ± 5.4e-06 M, kcat 20 ± 8.1 s^-1
Saccharomyces cerevisiae: Oxidoreductases (EC 1), CYC2 (P38909). Source: Cyc2p, a membrane-bound flavoprotein involved in the maturation of mitochondrial c-type cytochromes (PMID 16207709).
  - forward direction; cofactor FAD; recombinant; pH 7.5, 25 °C; Vmax/Km(NADPH) 2.333e+04 M^-1 s^-1, concentration(unknown compound) 0.0025 M, Vmax 2.167 mol s^-1 mol^-1, concentration(Hexacyanoferrate(III)) 0.4 M, Km(NADPH) 0.0001 M
Saccharomyces cerevisiae: NADPH---hemoprotein reductase (EC 1.6.2.4), NCP1 (P16603). Source: Differential redox and electron-transfer properties of purified yeast, plant and human NADPH-cytochrome P-450 reductases highly modulate cytochrome P-450 activities (PMID 9990323).
  - forward direction; cofactor FAD, Riboflavin-5-phosphate; recombinant; 25 °C; kcat/Km(Hexacyanoferrate(III)) 1.3e+06 ± 1e+06 M^-1 s^-1, concentration(NADPH) 0.00014 M, kcat 200 ± 10 s^-1
Spinacia oleracea: ferredoxin---NADP+ reductase (EC 1.18.1.2), PETH (P00455). Source: Association of ferredoxin-NADP+ reductase with NADP(H) specificity and oxidation-reduction properties (PMID 3755438).
  - forward direction; pH 8, 22 °C; concentration(unknown compound) 1.2e-08 M, concentration(NADP+) 1.08e-06 to 5.4e-05 M, Km(NADPH) 1e-06 M
  - forward direction; activated by Adenosine 2',5'-bisphosphate; rate law Inhibition; pH 8, 22 °C; concentration(unknown compound) 1.2e-08 M, concentration(NADP+) 1.08e-06 to 5.4e-05 M, Ki(Adenosine 2',5'-bisphosphate) 2.58e-05 M, concentration(Adenosine 2',5'-bisphosphate) 0 to 0.000247 M
Spinacia oleracea: ferredoxin---NADP+ reductase (EC 1.18.1.2), PETH (P00455), PETF (P00221). Source: A cross-linked complex between ferredoxin and ferredoxin-NADP+ reductase (PMID 6725248).
  - forward direction; tissue leaf; pH 8.2; Km(Hexacyanoferrate(III)) 0.000136 M, Km(NADPH) 6.1e-05 M
Zea mays: ferredoxin---NADP+ reductase (EC 1.18.1.2), Q41736. Source: Biochemical and crystallographic characterization of ferredoxin-NADP(+) reductase from nonphotosynthetic tissues (PMID 11724563).
  - forward direction; tissue root; cofactor FAD; recombinant; pH 8.2; kcat/Km(NADPH) 4.3e+07 ± 4e+06 M^-1 s^-1, kcat 520 ± 10 s^-1, Km(NADPH) 1.2e-05 ± 1e-06 M
  - forward direction; tissue root; cofactor FAD; recombinant; pH 8.2; kcat/Km(Hexacyanoferrate(III)) 5.2e+06 ± 6e+05 M^-1 s^-1, Km(Hexacyanoferrate(III)) 0.0001 ± 1e-05 M, kcat 520 ± 10 s^-1

Reaction: NADPH + 2 Hexacyanoferrate(III) <-> H+ + NADP+ + 2 Hexacyanoferrate(II) (SABIO-RK)
MetaNetX Reaction: MNXR133512